D-ribose pyranase
Rhea reaction RHEA:25432

Enzyme classification: EC 5.4.99.62, D-ribose pyranase
Equation: beta-D-ribopyranose = beta-D-ribofuranose
Left side:
- beta-D-ribopyranose [β-D-ribopyranose]: CHEBI:27476; formula C5H10O5, charge 0; SMILES O[C@@H]1[C@H](O)[C@H](O)CO[C@H]1O
Right side:
- beta-D-ribofuranose [β-D-ribose]: CHEBI:47002; formula C5H10O5, charge 0; SMILES OC[C@H]1O[C@@H](O)[C@H](O)[C@@H]1O
Reaction SMILES (left to right): O[C@@H]1[C@H](O)[C@H](O)CO[C@H]1O>>OC[C@H]1O[C@@H](O)[C@H](O)[C@@H]1O
Status: approved, chemically balanced.
Gene Ontology function: GO:0062193 D-ribose pyranase activity
Cross-references: KEGG R08247; EcoCyc RXN0-5304; MetaCyc RXN0-5304

Enzymes curated in Swiss-Prot (207 proteins, 204 organisms):
- Escherichia coli (strain K12): rbsD, D-ribose pyranase (P04982; experimental; PMID:15060078); fucU, L-fucose mutarotase (P0AEN8; experimental; PMID:15060078, PMID:19524593)
- Actinobacillus pleuropneumoniae serotype 3 (strain JL03): rbsD, D-ribose pyranase (B0BS95; by sequence model)
- Actinobacillus pleuropneumoniae serotype 5b (strain L20): rbsD, D-ribose pyranase (A3N2W7; by sequence model)
- Actinobacillus pleuropneumoniae serotype 7 (strain AP76): rbsD, D-ribose pyranase (B3H2R4; by sequence model)
- Actinobacillus succinogenes (strain ATCC 55618 / DSM 22257 / CCUG 43843 / 130Z): rbsD, D-ribose pyranase (A6VKS7; by sequence model)
- Aeromonas hydrophila subsp. hydrophila (strain ATCC 7966 / DSM 30187 / BCRC 13018 / CCUG 14551 / JCM 1027 / KCTC 2358 / NCIMB 9240 / NCTC 8049): rbsD, D-ribose pyranase (A0KKN1; by sequence model)
- Aeromonas salmonicida (strain A449): rbsD, D-ribose pyranase (A4SMC0; by sequence model)
- Aliivibrio fischeri (strain ATCC 700601 / ES114) (Vibrio fischeri): rbsD, D-ribose pyranase (Q5E4V7; by sequence model)
- Aliivibrio fischeri (strain MJ11) (Vibrio fischeri): rbsD, D-ribose pyranase (B5FEJ4; by sequence model)
- Aliivibrio salmonicida (strain LFI1238) (Vibrio salmonicida (strain LFI1238)): rbsD, D-ribose pyranase (B6EKH2; by sequence model)
- Bacillus anthracis: rbsD, D-ribose pyranase (Q81V37; by sequence model)
- Bacillus anthracis (strain A0248): rbsD, D-ribose pyranase (C3P0E9; by sequence model)
- Bacillus anthracis (strain CDC 684 / NRRL 3495): rbsD, D-ribose pyranase (C3LG97; by sequence model)
- Bacillus cereus (strain 03BB102): rbsD, D-ribose pyranase (C1EXK2; by sequence model)
- Bacillus cereus (strain AH187): rbsD, D-ribose pyranase (B7HW89; by sequence model)
- Bacillus cereus (strain AH820): rbsD, D-ribose pyranase (B7JQF1; by sequence model)
- Bacillus cereus (strain ATCC 10987 / NRS 248): rbsD, D-ribose pyranase (Q73DH8; by sequence model)
- Bacillus cereus (strain ATCC 14579 / DSM 31 / CCUG 7414 / JCM 2152 / NBRC 15305 / NCIMB 9373 / NCTC 2599 / NRRL B-3711): rbsD, D-ribose pyranase (Q81HW9; by sequence model)
- Bacillus cereus (strain B4264): rbsD, D-ribose pyranase (B7HBU7; by sequence model)
- Bacillus cereus (strain G9842): rbsD, D-ribose pyranase (B7IXT0; by sequence model)
- Bacillus cereus (strain Q1): rbsD, D-ribose pyranase (B9J4V7; by sequence model)
- Bacillus cereus (strain ZK / E33L): rbsD, D-ribose pyranase (Q63FY0; by sequence model)
- Bacillus cytotoxicus (strain DSM 22905 / CIP 110041 / 391-98 / NVH 391-98): rbsD, D-ribose pyranase (A7GLA2; by sequence model)
- Bacillus licheniformis (strain ATCC 14580 / DSM 13 / JCM 2505 / CCUG 7422 / NBRC 12200 / NCIMB 9375 / NCTC 10341 / NRRL NRS-1264 / Gibson 46): rbsD, D-ribose pyranase (Q65E56; by sequence model)
- Bacillus mycoides (strain KBAB4) (Bacillus weihenstephanensis): rbsD, D-ribose pyranase (A9VEU6; by sequence model)
- Bacillus pumilus (strain SAFR-032): rbsD, D-ribose pyranase (A8FI51; by sequence model)
- Bacillus subtilis (strain 168): rbsD, D-ribose pyranase (P36946)
- Bacillus thuringiensis (strain Al Hakam): rbsD, D-ribose pyranase (A0R9V2; by sequence model)
- Bacillus thuringiensis subsp. konkukian (strain 97-27): rbsD, D-ribose pyranase (Q6HNE8; by sequence model)
- Bacillus velezensis (strain DSM 23117 / BGSC 10A6 / LMG 26770 / FZB42) (Bacillus amyloliquefaciens subsp. plantarum): rbsD, D-ribose pyranase (A7Z9G4; by sequence model)
- Caldanaerobacter subterraneus subsp. tengcongensis (strain DSM 15242 / JCM 11007 / NBRC 100824 / MB4) (Thermoanaerobacter tengcongensis): rbsD, D-ribose pyranase (Q8RD44; by sequence model)
- Chloroflexus aggregans (strain MD-66 / DSM 9485): rbsD, D-ribose pyranase (B8G635; by sequence model)
- Chromobacterium violaceum (strain ATCC 12472 / DSM 30191 / JCM 1249 / CCUG 213 / NBRC 12614 / NCIMB 9131 / NCTC 9757 / MK): rbsD, D-ribose pyranase (Q7NTN5; by sequence model)
- Citrobacter koseri (strain ATCC BAA-895 / CDC 4225-83 / SGSC4696): rbsD, D-ribose pyranase (A8ACQ4; by sequence model)
- Clostridium botulinum (strain Alaska E43 / Type E3): rbsD, D-ribose pyranase (B2UZT8; by sequence model)
- Clostridium botulinum (strain Eklund 17B / Type B): rbsD, D-ribose pyranase (B2TK87; by sequence model)
- Clostridium novyi (strain NT): rbsD, D-ribose pyranase (A0Q217; by sequence model)
- Clostridium perfringens (strain 13 / Type A): rbsD, D-ribose pyranase (Q8XJX2; by sequence model)
- Clostridium perfringens (strain ATCC 13124 / DSM 756 / JCM 1290 / NCIMB 6125 / NCTC 8237 / Type A): rbsD, D-ribose pyranase (Q0TPX4; by sequence model)
- Clostridium perfringens (strain SM101 / Type A): rbsD, D-ribose pyranase (Q0SSI9; by sequence model)
- Clostridium tetani (strain Massachusetts / E88): rbsD, D-ribose pyranase (Q891M0; by sequence model)
- Coprothermobacter proteolyticus (strain ATCC 35245 / DSM 5265 / OCM 4 / BT): rbsD, D-ribose pyranase (B5Y646; by sequence model)
- Corynebacterium glutamicum (strain ATCC 13032 / DSM 20300 / JCM 1318 / BCRC 11384 / CCUG 27702 / LMG 3730 / NBRC 12168 / NCIMB 10025 / NRRL B-2784 / 534): rbsD, D-ribose pyranase (Q8NR09; by sequence model)
- Corynebacterium glutamicum (strain R): rbsD, D-ribose pyranase (A4QDL6; by sequence model)
- Cronobacter sakazakii (strain ATCC BAA-894) (Enterobacter sakazakii): rbsD, D-ribose pyranase (A7MMV4; by sequence model)
- Cutibacterium acnes (strain DSM 16379 / KPA171202) (Propionibacterium acnes): rbsD, D-ribose pyranase (Q6ABP6; by sequence model)
- Desulforamulus reducens (strain ATCC BAA-1160 / DSM 100696 / MI-1) (Desulfotomaculum reducens): rbsD, D-ribose pyranase (A4J7I2; by sequence model)
- Edwardsiella ictaluri (strain 93-146): rbsD, D-ribose pyranase (C5BDG5; by sequence model)
- Enterobacter sp. (strain 638): rbsD, D-ribose pyranase (A4WGD9; by sequence model)
- Enterococcus faecalis (strain ATCC 700802 / V583): rbsD, D-ribose pyranase (Q82ZT7; by sequence model)
- Escherichia coli (strain 55989 / EAEC): rbsD, D-ribose pyranase (B7L894; by sequence model)
- Escherichia coli (strain ATCC 8739 / DSM 1576 / NBRC 3972 / NCIMB 8545 / WDCM 00012 / Crooks): rbsD, D-ribose pyranase (B1IWZ0; by sequence model)
- Escherichia coli (strain K12 / DH10B): rbsD, D-ribose pyranase (B1X9X5; by sequence model)
- Escherichia coli (strain K12 / MC4100 / BW2952): rbsD, D-ribose pyranase (C4ZZ26; by sequence model)
- Escherichia coli (strain SE11): rbsD, D-ribose pyranase (B6I3Y5; by sequence model)
- Escherichia coli (strain SMS-3-5 / SECEC): rbsD, D-ribose pyranase (B1LL75; by sequence model)
- Escherichia coli (strain UTI89 / UPEC): rbsD, D-ribose pyranase (Q1R4I4; by sequence model)
- Escherichia coli O127:H6 (strain E2348/69 / EPEC): rbsD, D-ribose pyranase (B7UML3; by sequence model)
- Escherichia coli O139:H28 (strain E24377A / ETEC): rbsD, D-ribose pyranase (A7ZTV9; by sequence model)
- Escherichia coli O157:H7: rbsD, D-ribose pyranase (Q8XAW8)
- Escherichia coli O157:H7 (strain EC4115 / EHEC): rbsD, D-ribose pyranase (B5YY06; by sequence model)
- Escherichia coli O17:K52:H18 (strain UMN026 / ExPEC): rbsD, D-ribose pyranase (B7NF64; by sequence model)
- Escherichia coli O1:K1 / APEC: rbsD, D-ribose pyranase (A1AHS8; by sequence model)
- Escherichia coli O45:K1 (strain S88 / ExPEC): rbsD, D-ribose pyranase (B7MGG8; by sequence model)
- Escherichia coli O6:H1 (strain CFT073 / ATCC 700928 / UPEC): rbsD, D-ribose pyranase (Q8FBS4; by sequence model)
- Escherichia coli O6:K15:H31 (strain 536 / UPEC): rbsD, D-ribose pyranase (Q0TAW1; by sequence model)
- Escherichia coli O7:K1 (strain IAI39 / ExPEC): rbsD, D-ribose pyranase (B7NR51; by sequence model)
- Escherichia coli O8 (strain IAI1): rbsD, D-ribose pyranase (B7M5A4; by sequence model)
- Escherichia coli O81 (strain ED1a): rbsD, D-ribose pyranase (B7N2I7; by sequence model)
- Escherichia coli O9:H4 (strain HS): rbsD, D-ribose pyranase (A8A6L1; by sequence model)
- Escherichia fergusonii (strain ATCC 35469 / DSM 13698 / CCUG 18766 / IAM 14443 / JCM 21226 / LMG 7866 / NBRC 102419 / NCTC 12128 / CDC 0568-73): rbsD, D-ribose pyranase (B7LK93; by sequence model)
- Exiguobacterium artemiae (strain DSM 17290 / CCUG 55495 / CIP 109462 / JCM 13490 / 255-15) (Exiguobacterium sibiricum): rbsD, D-ribose pyranase (B1YL34; by sequence model)
- Exiguobacterium sp. (strain ATCC BAA-1283 / AT1b): rbsD, D-ribose pyranase (C4KZD1; by sequence model)
- Geobacillus kaustophilus (strain HTA426): rbsD, D-ribose pyranase (Q5KUX2; by sequence model)
- Geobacillus thermodenitrificans (strain NG80-2): rbsD, D-ribose pyranase (A4IT64; by sequence model)
- Glaesserella parasuis serovar 5 (strain SH0165) (Haemophilus parasuis): rbsD, D-ribose pyranase (B8F777; by sequence model)
- Haemophilus influenzae (strain 86-028NP): rbsD, D-ribose pyranase (Q4QN45; by sequence model)
- Haemophilus influenzae (strain ATCC 51907 / DSM 11121 / KW20 / Rd): rbsD, D-ribose pyranase (P44734)
- Haemophilus influenzae (strain PittEE): rbsD, D-ribose pyranase (A5U9Z0; by sequence model)
- Haemophilus influenzae (strain PittGG): rbsD, D-ribose pyranase (A5UH08; by sequence model)
- Halalkalibacterium halodurans (strain ATCC BAA-125 / DSM 18197 / FERM 7344 / JCM 9153 / C-125) (Bacillus halodurans): rbsD, D-ribose pyranase (Q9K6K0; by sequence model)
- Heliobacterium modesticaldum (strain ATCC 51547 / Ice1): rbsD, D-ribose pyranase (B0TIM6; by sequence model)
- Histophilus somni (strain 129Pt) (Haemophilus somnus): rbsD, D-ribose pyranase (Q0I1S1; by sequence model)
- Histophilus somni (strain 2336) (Haemophilus somnus): rbsD, D-ribose pyranase (B0UV47; by sequence model)
- Klebsiella pneumoniae subsp. pneumoniae (strain ATCC 700721 / MGH 78578): rbsD, D-ribose pyranase (A6TG52; by sequence model)
- Klebsiella variicola (strain 342) (Klebsiella pneumoniae): rbsD, D-ribose pyranase (B5XZK8; by sequence model)
- Kosmotoga olearia (strain ATCC BAA-1733 / DSM 21960 / TBF 19.5.1): rbsD, D-ribose pyranase (C5CEY9; by sequence model)
- Lacticaseibacillus casei (strain BL23) (Lactobacillus casei): rbsD, D-ribose pyranase (B3W789; by sequence model)
- Lacticaseibacillus paracasei (strain ATCC 334 / BCRC 17002 / CCUG 31169 / CIP 107868 / KCTC 3260 / NRRL B-441) (Lactobacillus paracasei): rbsD, D-ribose pyranase (Q03CA5; by sequence model)
- Lactiplantibacillus plantarum (strain ATCC BAA-793 / NCIMB 8826 / WCFS1) (Lactobacillus plantarum): rbsD, D-ribose pyranase (Q88RZ2; by sequence model)
- Lactobacillus acidophilus (strain ATCC 700396 / NCK56 / N2 / NCFM): rbsD, D-ribose pyranase (Q5FJ20; by sequence model)
- Lactobacillus gasseri (strain ATCC 33323 / DSM 20243 / BCRC 14619 / CIP 102991 / JCM 1131 / KCTC 3163 / NCIMB 11718 / NCTC 13722 / AM63): rbsD, D-ribose pyranase (Q043F6; by sequence model)
- Lactobacillus johnsonii (strain CNCM I-12250 / La1 / NCC 533): rbsD, D-ribose pyranase (Q74J96; by sequence model)
- Lactococcus lactis subsp. cremoris (strain MG1363): rbsD, D-ribose pyranase (A2RJD5; by sequence model)
- Lactococcus lactis subsp. cremoris (strain SK11): rbsD, D-ribose pyranase (Q02XM8; by sequence model)
- Lactococcus lactis subsp. lactis (strain IL1403) (Streptococcus lactis): rbsD, D-ribose pyranase (Q9CF43; by sequence model)
- Laribacter hongkongensis (strain HLHK9): rbsD, D-ribose pyranase (C1D8A6; by sequence model)
- Latilactobacillus sakei subsp. sakei (strain 23K) (Lactobacillus sakei subsp. sakei): rbsD, D-ribose pyranase (Q38Z79; by sequence model)
- Levilactobacillus brevis (strain ATCC 367 / BCRC 12310 / CIP 105137 / JCM 1170 / LMG 11437 / NCIMB 947 / NCTC 947) (Lactobacillus brevis): rbsD, D-ribose pyranase (Q03Q56; by sequence model)
- Limosilactobacillus fermentum (strain NBRC 3956 / LMG 18251) (Lactobacillus fermentum): rbsD, D-ribose pyranase (B2GEJ1; by sequence model)
- Limosilactobacillus reuteri (strain DSM 20016) (Lactobacillus reuteri): rbsD, D-ribose pyranase (A5VIK0; by sequence model)
- Limosilactobacillus reuteri subsp. reuteri (strain JCM 1112) (Lactobacillus reuteri): rbsD, D-ribose pyranase (B2G634; by sequence model)
- Maridesulfovibrio salexigens (strain ATCC 14822 / DSM 2638 / NCIMB 8403 / VKM B-1763) (Desulfovibrio salexigens): rbsD, D-ribose pyranase (C6BY79; by sequence model)
- Natranaerobius thermophilus (strain ATCC BAA-1301 / DSM 18059 / JW/NM-WN-LF): rbsD, D-ribose pyranase (B2A2D7; by sequence model)
- Oceanobacillus iheyensis (strain DSM 14371 / CIP 107618 / JCM 11309 / KCTC 3954 / HTE831): rbsD, D-ribose pyranase (Q8ENB2; by sequence model)
- Oenococcus oeni (strain ATCC BAA-331 / PSU-1): rbsD, D-ribose pyranase (Q04DK7; by sequence model)
- Paracidovorax citrulli (strain AAC00-1) (Acidovorax citrulli): rbsD, D-ribose pyranase (A1TUV3; by sequence model)
- Pasteurella multocida (strain Pm70): rbsD, D-ribose pyranase (Q9CP97; by sequence model)
- Pectobacterium atrosepticum (strain SCRI 1043 / ATCC BAA-672) (Erwinia carotovora subsp. atroseptica): rbsD, D-ribose pyranase (Q6DB88; by sequence model)
- Pectobacterium carotovorum subsp. carotovorum (strain PC1): rbsD, D-ribose pyranase (C6DJF3; by sequence model)
- Pediococcus pentosaceus (strain ATCC 25745 / CCUG 21536 / LMG 10740 / 183-1w): rbsD, D-ribose pyranase (Q03DK3; by sequence model)
- Petrotoga mobilis (strain DSM 10674 / SJ95): rbsD, D-ribose pyranase (A9BJQ0; by sequence model)
- Photobacterium profundum (strain SS9): rbsD, D-ribose pyranase (Q6LH12; by sequence model)
- Photorhabdus laumondii subsp. laumondii (strain DSM 15139 / CIP 105565 / TT01) (Photorhabdus luminescens subsp. laumondii): rbsD, D-ribose pyranase (Q7NA80; by sequence model)
- Proteus mirabilis (strain HI4320): rbsD, D-ribose pyranase (B4EU30; by sequence model)
- Pseudomonas entomophila (strain DSM 28517 / CCUG 61470 / CECT 7985 / L48): rbsD, D-ribose pyranase (Q1IC21; by sequence model)
- Pseudomonas fluorescens (strain ATCC BAA-477 / NRRL B-23932 / Pf-5): rbsD, D-ribose pyranase (Q4KEW9; by sequence model)
- Pseudomonas fluorescens (strain Pf0-1): rbsD, D-ribose pyranase (Q3KEY9; by sequence model)
- Pseudomonas fluorescens (strain SBW25): rbsD, D-ribose pyranase (C3JZP4; by sequence model)
- Pseudomonas putida (strain ATCC 47054 / DSM 6125 / CFBP 8728 / NCIMB 11950 / KT2440): rbsD, D-ribose pyranase (Q88K33; by sequence model)
- Pseudomonas putida (strain ATCC 700007 / DSM 6899 / JCM 31910 / BCRC 17059 / LMG 24140 / F1): rbsD, D-ribose pyranase (A5W5E7; by sequence model)
- Pseudomonas putida (strain GB-1): rbsD, D-ribose pyranase (B0KKS4; by sequence model)
- Pseudomonas putida (strain W619): rbsD, D-ribose pyranase (B1J6T8; by sequence model)
- Pseudomonas savastanoi pv. phaseolicola (strain 1448A / Race 6) (Pseudomonas syringae pv. phaseolicola (strain 1448A / Race 6)): rbsD, D-ribose pyranase (Q48JS8; by sequence model)
- Pseudomonas syringae pv. syringae (strain B728a): rbsD, D-ribose pyranase (Q4ZUH3; by sequence model)
- Pseudomonas syringae pv. tomato (strain ATCC BAA-871 / DC3000): rbsD, D-ribose pyranase (Q883I5; by sequence model)
- Pseudothermotoga lettingae (strain ATCC BAA-301 / DSM 14385 / NBRC 107922 / TMO) (Thermotoga lettingae): rbsD, D-ribose pyranase (A8F3M5; by sequence model)
- Psychromonas ingrahamii (strain DSM 17664 / CCUG 51855 / 37): rbsD, D-ribose pyranase (A1SRU1; by sequence model)
- Rhodopirellula baltica (strain DSM 10527 / NCIMB 13988 / SH1): rbsD, D-ribose pyranase (Q7UU60; by sequence model)
- Rubrobacter xylanophilus (strain DSM 9941 / JCM 11954 / NBRC 16129 / PRD-1): rbsD2, D-ribose pyranase 2 (Q1AUT6; by sequence model); rbsD1, D-ribose pyranase 1 (Q1AXG1; by sequence model)
- Salmonella agona (strain SL483): rbsD, D-ribose pyranase (B5EZ14; by sequence model)
- Salmonella arizonae (strain ATCC BAA-731 / CDC346-86 / RSK2980): rbsD, D-ribose pyranase (A9MJQ1; by sequence model)
- Salmonella choleraesuis (strain SC-B67): rbsD, D-ribose pyranase (Q57HW2; by sequence model)
- Salmonella dublin (strain CT_02021853): rbsD, D-ribose pyranase (B5FN51; by sequence model)
- Salmonella enteritidis PT4 (strain P125109): rbsD, D-ribose pyranase (B5QVE8; by sequence model)
- Salmonella gallinarum (strain 287/91 / NCTC 13346): rbsD, D-ribose pyranase (B5RFU7; by sequence model)
- Salmonella heidelberg (strain SL476): rbsD, D-ribose pyranase (B4TAZ0; by sequence model)
- Salmonella newport (strain SL254): rbsD, D-ribose pyranase (B4SYE9; by sequence model)
- Salmonella paratyphi A (strain AKU_12601): rbsD, D-ribose pyranase (B5BIQ2; by sequence model)
- Salmonella paratyphi A (strain ATCC 9150 / SARB42): rbsD, D-ribose pyranase (Q5PJX6; by sequence model)
- Salmonella paratyphi B (strain ATCC BAA-1250 / SPB7): rbsD, D-ribose pyranase (A9MXC5; by sequence model)
- Salmonella paratyphi C (strain RKS4594): rbsD, D-ribose pyranase (C0Q2P8; by sequence model)
- Salmonella schwarzengrund (strain CVM19633): rbsD, D-ribose pyranase (B4TN49; by sequence model)
- Salmonella typhi: rbsD, D-ribose pyranase (Q8Z2R3; by sequence model)
- Salmonella typhimurium (strain LT2 / SGSC1412 / ATCC 700720): rbsD, D-ribose pyranase (Q8ZKW0; by sequence model)
- Serratia proteamaculans (strain 568): rbsD, D-ribose pyranase (A8GLK3; by sequence model)
- Shewanella halifaxensis (strain HAW-EB4): rbsD, D-ribose pyranase (B0TS18; by sequence model)
- Shewanella pealeana (strain ATCC 700345 / ANG-SQ1): rbsD, D-ribose pyranase (A8GZV5; by sequence model)
- Shigella boydii serotype 18 (strain CDC 3083-94 / BS512): rbsD, D-ribose pyranase (B2TU31; by sequence model)
- Shigella boydii serotype 4 (strain Sb227): rbsD, D-ribose pyranase (Q31UM5; by sequence model)
- Shigella flexneri: rbsD, D-ribose pyranase (Q83PJ1; by sequence model)
- Shigella flexneri serotype 5b (strain 8401): rbsD, D-ribose pyranase (Q0SYV0; by sequence model)
- Shigella sonnei (strain Ss046): rbsD, D-ribose pyranase (Q3YVK9; by sequence model)
- Shouchella clausii (strain KSM-K16) (Alkalihalobacillus clausii): rbsD, D-ribose pyranase (Q5WC30; by sequence model)
- Staphylococcus aureus (strain COL): rbsD, D-ribose pyranase (Q5HJA7; by sequence model)
- Staphylococcus aureus (strain JH1): rbsD, D-ribose pyranase (A6TY54; by sequence model)
- Staphylococcus aureus (strain JH9): rbsD, D-ribose pyranase (A5IPD8; by sequence model)
- Staphylococcus aureus (strain MRSA252): rbsD, D-ribose pyranase (Q6GK42; by sequence model)
- Staphylococcus aureus (strain MSSA476): rbsD, D-ribose pyranase (Q6GCK3; by sequence model)
- Staphylococcus aureus (strain MW2): rbsD, D-ribose pyranase (Q7A1V6; by sequence model)
- Staphylococcus aureus (strain Mu3 / ATCC 700698): rbsD, D-ribose pyranase (A7WXT5; by sequence model)
- Staphylococcus aureus (strain Mu50 / ATCC 700699): rbsD, D-ribose pyranase (Q99WV6; by sequence model)
- Staphylococcus aureus (strain N315): rbsD, D-ribose pyranase (Q7A7T6; by sequence model)
- Staphylococcus aureus (strain NCTC 8325 / PS 47): rbsD, D-ribose pyranase (Q2G1A5; by sequence model)
- Staphylococcus aureus (strain Newman): rbsD, D-ribose pyranase (A6QDP3; by sequence model)
- Staphylococcus aureus (strain USA300 / TCH1516): rbsD, D-ribose pyranase (A8Z0N3; by sequence model)
- Staphylococcus aureus (strain USA300): rbsD, D-ribose pyranase (Q2FK01; by sequence model)
- Staphylococcus aureus (strain bovine RF122 / ET3-1): rbsD, D-ribose pyranase (Q2YVA4; by sequence model)
- Staphylococcus carnosus (strain TM300): rbsD, D-ribose pyranase (B9DIF1; by sequence model)
- Staphylococcus epidermidis (strain ATCC 12228 / FDA PCI 1200): rbsD, D-ribose pyranase (Q8CN17; by sequence model)
- Staphylococcus epidermidis (strain ATCC 35984 / DSM 28319 / BCRC 17069 / CCUG 31568 / BM 3577 / RP62A): rbsD, D-ribose pyranase (Q5HL86; by sequence model)
- Staphylococcus haemolyticus (strain JCSC1435): rbsD, D-ribose pyranase (Q4LA40; by sequence model)
- Staphylococcus saprophyticus subsp. saprophyticus (strain ATCC 15305 / DSM 20229 / NCIMB 8711 / NCTC 7292 / S-41): rbsD, D-ribose pyranase (Q49XF7; by sequence model)
- Streptococcus agalactiae serotype III (strain NEM316): rbsD, D-ribose pyranase (Q8E7N8; by sequence model)
- Streptococcus agalactiae serotype Ia (strain ATCC 27591 / A909 / CDC SS700): rbsD, D-ribose pyranase (Q3K3R1; by sequence model)
- Streptococcus agalactiae serotype V (strain ATCC BAA-611 / 2603 V/R): rbsD, D-ribose pyranase (Q8E280; by sequence model)
- Streptococcus uberis (strain ATCC BAA-854 / 0140J): rbsD, D-ribose pyranase (B9DUX3; by sequence model)
- Streptomyces avermitilis (strain ATCC 31267 / DSM 46492 / JCM 5070 / NBRC 14893 / NCIMB 12804 / NRRL 8165 / MA-4680): rbsD, D-ribose pyranase (Q82CM8; by sequence model)
- Streptomyces coelicolor (strain ATCC BAA-471 / A3(2) / M145): rbsD, D-ribose pyranase (Q9RDH8; by sequence model)
- Streptomyces griseus subsp. griseus (strain JCM 4626 / CBS 651.72 / NBRC 13350 / KCC S-0626 / ISP 5235): rbsD1, D-ribose pyranase 1 (B1VNF2; by sequence model); rbsD2, D-ribose pyranase 2 (B1VU78; by sequence model)
- Symbiobacterium thermophilum (strain DSM 24528 / JCM 14929 / IAM 14863 / T): rbsD, D-ribose pyranase (Q67RD6; by sequence model)
- Thermoanaerobacter pseudethanolicus (strain ATCC 33223 / 39E) (Clostridium thermohydrosulfuricum): rbsD, D-ribose pyranase (B0KDE7; by sequence model)
- Thermoanaerobacter sp. (strain X514): rbsD, D-ribose pyranase (B0K1M3; by sequence model)
- Thermosipho africanus (strain TCF52B): rbsD, D-ribose pyranase (B7IGD0; by sequence model)
- Thermotoga maritima (strain ATCC 43589 / DSM 3109 / JCM 10099 / NBRC 100826 / MSB8): rbsD, D-ribose pyranase (Q9X054; by sequence model)
- Thermotoga neapolitana (strain ATCC 49049 / DSM 4359 / NBRC 107923 / NS-E): rbsD, D-ribose pyranase (B9KA10; by sequence model)
- Thermotoga petrophila (strain ATCC BAA-488 / DSM 13995 / JCM 10881 / RKU-1): rbsD, D-ribose pyranase (A5INL8; by sequence model)
- Variovorax paradoxus (strain S110): rbsD, D-ribose pyranase (C5CL95; by sequence model)
- Vibrio campbellii (strain ATCC BAA-1116): rbsD, D-ribose pyranase (A7N2S3; by sequence model)
- Vibrio cholerae serotype O1 (strain ATCC 39315 / El Tor Inaba N16961): rbsD, D-ribose pyranase (Q9KN38; by sequence model)
- Vibrio cholerae serotype O1 (strain ATCC 39541 / Classical Ogawa 395 / O395): rbsD, D-ribose pyranase (A5F1C1; by sequence model)
- Vibrio parahaemolyticus serotype O3:K6 (strain RIMD 2210633): rbsD, D-ribose pyranase (Q87H78; by sequence model)
- Vibrio vulnificus (strain CMCP6): rbsD, D-ribose pyranase (Q8D7T8; by sequence model)
- Vibrio vulnificus (strain YJ016): rbsD, D-ribose pyranase (Q7MEV2; by sequence model)
- Yersinia enterocolitica serotype O:8 / biotype 1B (strain NCTC 13174 / 8081): rbsD, D-ribose pyranase (A1JHR8; by sequence model)
- Yersinia pestis: rbsD, D-ribose pyranase (Q7CLE5; by sequence model)
- Yersinia pestis (strain Pestoides F): rbsD, D-ribose pyranase (A4TSH7; by sequence model)
- Yersinia pestis bv. Antiqua (strain Angola): rbsD, D-ribose pyranase (A9QYG7; by sequence model)
- Yersinia pestis bv. Antiqua (strain Antiqua): rbsD, D-ribose pyranase (Q1CC43; by sequence model)
- Yersinia pestis bv. Antiqua (strain Nepal516): rbsD, D-ribose pyranase (Q1CNU0; by sequence model)
- Yersinia pseudotuberculosis serotype I (strain IP32953): rbsD, D-ribose pyranase (Q66GH4; by sequence model)
- Yersinia pseudotuberculosis serotype IB (strain PB1/+): rbsD, D-ribose pyranase (B2K7I5; by sequence model)
- Yersinia pseudotuberculosis serotype O:1b (strain IP 31758): rbsD, D-ribose pyranase (A7FCN3; by sequence model)
- Yersinia pseudotuberculosis serotype O:3 (strain YPIII): rbsD, D-ribose pyranase (B1JR25; by sequence model)

Literature: PMID:15060078
